Glyoxylate cycle in Cucurbita maxima (Pumpkin) (Winter squash)

Class: Carbohydrate metabolism

Sub-pathway: isocitrate from oxaloacetate
Step 1 of 2: Citrate synthase, glyoxysomal, UniProt P49299, EC 2.3.3.16
  oxaloacetate + acetyl-CoA + H2O = citrate + CoA + H(+) [RHEA:16845]
  Location: Glyoxysome

Sub-pathway: (S)-malate from isocitrate
Step 1 of 2: Isocitrate lyase, UniProt P93110, EC 4.1.3.1
  D-threo-isocitrate = glyoxylate + succinate [RHEA:13245]
  Cofactors: Mg(2+)
  Location: Glyoxysome
  Function: Involved in storage lipid mobilization during the growth of higher plant seedling.
  Evidence for the pathway: by similarity
Step 2 of 2: Malate synthase, glyoxysomal, UniProt P24571, EC 2.3.3.9
  glyoxylate + acetyl-CoA + H2O = (S)-malate + CoA + H(+) [RHEA:18181]
  Cofactors: Mg(2+)
  Location: Glyoxysome
